Inhibition of Na/I symporter (NIS) leads to learning and memory impairment
Homo sapiens pathway, WikiPathways WP5734
Classified as: brain disease pathway; thyroid follicular cell; neural cell

Molecular Adverse Outcome Pathway for AOP 54, "Inhibition of Na+/I- symporter (NIS) leads to learning and memory impairment ". Key Event nodes and the relationships between them are from AOP-Wiki RDF 97191db (2026-08-01); the green pathway nodes are the molecular pathways mapped to each Key Event and approved in the molAOP Builder (snapshot 2026-08-13).

Interactions (the order is not curated; it follows the arrows of the diagram):
1. KE424: Inhibition, Na+/I- symporter (NIS) leads to KE425: Decrease of Thyroidal iodide
2. KE424: Inhibition, Na+/I- symporter (NIS) leads to KE341: Impairment, Learning and memory
3. KE425: Decrease of Thyroidal iodide -- [Thyroxine (thyroid hormone) production]
4. KE425: Decrease of Thyroidal iodide leads to KE277: Thyroid hormone synthesis, Decreased
5. KE277: Thyroid hormone synthesis, Decreased -- [Thyroxine (thyroid hormone) production]
6. KE277: Thyroid hormone synthesis, Decreased leads to KE281: Thyroxine (T4) in serum, Decreased
7. KE277: Thyroid hormone synthesis, Decreased leads to KE381: Reduced levels of BDNF
8. KE277: Thyroid hormone synthesis, Decreased leads to KE851: Decrease of GABAergic interneurons
9. KE277: Thyroid hormone synthesis, Decreased leads to KE341: Impairment, Learning and memory
10. KE281: Thyroxine (T4) in serum, Decreased -- [Thyroxine (thyroid hormone) production]
11. KE281: Thyroxine (T4) in serum, Decreased leads to KE280: Thyroxine (T4) in neuronal tissue, Decreased
12. KE280: Thyroxine (T4) in neuronal tissue, Decreased leads to KE381: Reduced levels of BDNF
13. KE381: Reduced levels of BDNF -- [Brain-derived neurotrophic factor (BDNF) signaling]
14. KE381: Reduced levels of BDNF leads to KE851: Decrease of GABAergic interneurons
15. KE381: Reduced levels of BDNF leads to KE385: Decrease of synaptogenesis
16. KE381: Reduced levels of BDNF leads to KE341: Impairment, Learning and memory
17. KE851: Decrease of GABAergic interneurons -- [GABA receptor signaling]
18. KE851: Decrease of GABAergic interneurons leads to KE385: Decrease of synaptogenesis
19. KE385: Decrease of synaptogenesis -- [Disruption of postsynaptic signaling by CNV]
20. KE385: Decrease of synaptogenesis -- [Hippocampal synaptogenesis and neurogenesis]
21. KE385: Decrease of synaptogenesis leads to KE386: Decrease of neuronal network function
22. KE386: Decrease of neuronal network function -- [Disruption of postsynaptic signaling by CNV]
23. KE386: Decrease of neuronal network function leads to KE341: Impairment, Learning and memory

Linked pathways: Hippocampal synaptogenesis and neurogenesis; Disruption of postsynaptic signaling by CNV; Thyroxine (thyroid hormone) production; GABA receptor signaling; Brain-derived neurotrophic factor (BDNF) signaling
Notes on components:
- [Hippocampal synaptogenesis and neurogenesis]: molAOP Builder mapping: high confidence, causative connection; assessment relationship=causative, basis=known, specificity=specific, coverage=keysteps; approved 2026-08-10T11:58:37.834680
- [Disruption of postsynaptic signaling by CNV]: molAOP Builder mapping: medium confidence, causative connection; assessment relationship=causative, basis=likely, specificity=includes, coverage=minor; approved 2026-08-11T12:39:52.772623
- [Thyroxine (thyroid hormone) production]: molAOP Builder mapping: high confidence, other connection; assessment relationship=bidirectional, basis=known, specificity=specific, coverage=complete; approved 2026-08-10T12:03:55.616057
- [GABA receptor signaling]: molAOP Builder mapping: medium confidence, causative connection; assessment relationship=causative, basis=possible, specificity=includes, coverage=minor; approved 2026-08-11T11:48:10.130628
- [Thyroxine (thyroid hormone) production]: molAOP Builder mapping: high confidence, causative connection; assessment relationship=causative, basis=known, specificity=includes, coverage=keysteps; approved 2026-08-11T11:45:59.439565
- [Thyroxine (thyroid hormone) production]: molAOP Builder mapping: high confidence, causative connection; assessment relationship=None, basis=None, specificity=None, coverage=None; approved 2026-03-03T08:48:33.834124
- [Brain-derived neurotrophic factor (BDNF) signaling]: molAOP Builder mapping: high confidence, causative connection; assessment relationship=causative, basis=known, specificity=specific, coverage=keysteps; approved 2026-08-10T12:00:44.769587
- [Disruption of postsynaptic signaling by CNV]: molAOP Builder mapping: medium confidence, other connection; assessment relationship=bidirectional, basis=likely, specificity=includes, coverage=minor; approved 2026-08-10T11:57:54.039192
References:
- Martens M et al. (2022) Providing Adverse Outcome Pathways from the AOP-Wiki in a Semantic Web Format to Increase Usability and Accessibility of the Content Appl In Vitro Toxicol. PMID 35388368
- Martens M et al. (2018) Introducing WikiPathways as a Data-Source to Support Adverse Outcome Pathways for Regulatory Risk Assessment of Chemicals and Nanomaterials Front Genet. PMID 30622555